Organism: Homo sapiens
Source: CORUM
Cell line: HEK293 cells
Purification: confocal microscopy
Reference: PMID 22615920

Subunits (2):
- LGR6 (leucine rich repeat containing G protein-coupled receptor 6): Leucine-rich repeat-containing G-protein coupled receptor 6
- RSPO4 (R-spondin 4): R-spondin-4

Complex: LGR6-RSPO4 complex
Overexpression of LGR6 had no effect on the activity of RSPO4 even though RSPO4 showed high affinity binding to LGR6 (PMID: 22615920).
Functions: G protein-coupled receptor signaling pathway
Drugs: TAG GPCR not drugged LGR6
